# Solute carrier family 2, facilitated glucose transporter member 3 (SLC2A3, UniProt P11169)

Organism: Homo sapiens

## Function
Facilitative glucose transporter. Probably a neuronal glucose transporter.

## Transport
Dehydroascorbic acid: Neuron, Cytoplasm => Brain, Extracellular Space (Active); transporter in Brain, Cell Membrane